Relations of Homo sapiens inosine in HumanCyc, through Pathway Commons
These relations were computed from reaction records, so a cited paper may support only one of the underlying steps.

inosine is produced from IMP(2-) [PMID 1383219, 1637327, 2129526, 2157703, 2159925, 2344353 and 12 more].